SUOX
Organism: Homo sapiens
Identifier: P51687
Protein name: Sulfite oxidase, mitochondrial

Regulation collected from pathway and interaction resources:
AR (Androgen receptor) regulates transcription of SUOX [ARACNe-GTEx, DoRothEA-reviews, DoRothEA confidence A; PMID 17721441]
Binding partners, no direction known: NUP62 [HINT, HuRI, IntAct; PMID 25910212, 32296183]

Intercellular roles and location: intracellular